Reaction class: C1y-C1y:C5x+*-*+O7x:C1c+C1x-C1c+C1x; C5x-C7x:C1y+*-*+O7x:C1x+O5x-C1x+O6a
KEGG reaction class RC02383 (atom-type changes at the reaction centre, the different atoms and the matched atoms)

Substrate-product pairs
(-)-Menthone / (4R,7S)-7-Isopropyl-4-methyloxepan-2-one

Reactions
(-)-Menthone + NADPH + H+ + Oxygen <=> (4R,7S)-7-Isopropyl-4-methyloxepan-2-one + NADP+ + H2O (R08925)

Pathways
Monoterpenoid biosynthesis (rn00902)
Biosynthesis of secondary metabolites (rn01110)
